Identification of HIV-1-specific cascaded microRNA-mRNA regulatory relationships by parallel mRNA and microRNA expression profiling with AIDS patients after antiviral treatment
Identification of HIV-1-specific cascaded microRNA-mRNA regulatory relationships by parallel mRNA and microRNA expression profiling with AIDS patients after antiviral treatment. Fangyuan Shen, et al. Medicine (Baltimore). 2021 Nov 5;100(44):e27428. PMC8568437, F4

MiRNA-mRNA correlation networks. MiRNA-mRNA correlation network was rendered in cytoscape. In this network, the miRNAs are demonstrated by diamond shape while mRNAs with ellipse. Upregulated miRNA are in red (A), while downregulated miRNA are in green (B). Upregulated mRNAs are in pink, light red, and pale yellow, while downregulated are in light blue and green, etc. Enrichment results for pathways analysis were added in the network. The pathway information was obtained from the KEGG database. Target genes in a pathway are marked by the same color. KEGG = Kyoto Encyclopedia of Genes and Genomes, miRNA = microRNA.

Text mining of the figure suggests these Homo sapiens genes: EMD, GCY, CXXC5, TGFB1, TGFB2, TGFB3, CXCL10, CXCL11, CXCL12, CXCL13, CXCL14, CXCL9, PF4, CXCL1, CXCL2, CXCL3, CXCL5, CXCL6, CXCL8, PPBP, CYP2B6, TNFRSF10B
